Transcription factor: ETV4 (ETS variant transcription factor 4)
Organism: Homo sapiens
Source: CollecTRI
Content: signed transcription factor to target gene interactions collected from curated and text-mined resources

Activated targets (64):
- ABCB1 (ATP binding cassette subfamily B member 1): ExTRI, NTNU curated; PMID 20980337
- AGTR1 (angiotensin II receptor type 1): DoRothEA-A, HTRI, TRRUST; PMID 8206588
- BAX (BCL2 associated X, apoptosis regulator): ExTRI, GEREDB, NTNU curated; PMID 15466854, 18510939
- BDKRB1 (bradykinin receptor B1): TRRUST (sign from the factor's usual mode); PMID 10842322
- CAV1 (caveolin 1): ExTRI, GEREDB, NTNU curated; PMID 15138262, 17390339, 19483189
- CCL2 (C-C motif chemokine ligand 2): ExTRI, NTNU curated; PMID 12471621
- CCND2 (cyclin D2): ExTRI, NTNU curated, TRRUST; PMID 9339900
- CCND3 (cyclin D3): ExTRI, GEREDB, NTNU curated, TRRUST; PMID 17467662
- CDKN1A (cyclin dependent kinase inhibitor 1A): ExTRI, GEREDB, NTNU curated; PMID 9223430
- CXCL8 (C-X-C motif chemokine ligand 8): CytReg, ExTRI, NTNU curated; PMID 11112434, 12471621, 21266854
- CXCR4 (C-X-C motif chemokine receptor 4): ExTRI, NTNU curated; PMID 21831961
- DUSP6 (dual specificity phosphatase 6): ExTRI, NTNU curated; PMID 20346941
- EGLN1 (egl-9 family hypoxia inducible factor 1): ExTRI, NTNU curated, TRRUST; PMID 22075993
- EGR2 (early growth response 2): GEREDB (sign from the factor's usual mode); PMID 20553903
- EP300 (EP300 lysine acetyltransferase): GEREDB; PMID 16786139
- ETS1 (ETS proto-oncogene 1, transcription factor): ExTRI, NTNU curated, TRRUST; PMID 8247540
- ETV4 (ETS variant transcription factor 4): ExTRI, NTNU curated; PMID 16297865, 9467955
- GALT (galactose-1-phosphate uridylyltransferase): HTRI (sign from the factor's usual mode); PMID 15611127
- GBA1 (glucosylceramidase beta 1): GEREDB, TRRUST (sign from the factor's usual mode); PMID 9272862
- GGT1 (gamma-glutamyltransferase 1): ExTRI, NTNU curated; PMID 10026114, 9209098
- GLI3 (GLI family zinc finger 3): Pavlidis2021; PMID 26656997
- GPX5 (glutathione peroxidase 5): GEREDB (sign from the factor's usual mode); PMID 9444656
- HPGD (15-hydroxyprostaglandin dehydrogenase): ExTRI, GEREDB, NTNU curated; PMID 10650939
- MEP1B (meprin A subunit beta): GEREDB (sign from the factor's usual mode); PMID 10190276
- MIR21 (microRNA 21): ExTRI (sign from the factor's usual mode); PMID 22553926
- MMP1 (matrix metallopeptidase 1): ExTRI, NTNU curated, TRRUST; PMID 14519134, 16707434, 9537651, 9794472
- MMP13 (matrix metallopeptidase 13): ExTRI, NTNU curated; PMID 10915220, 17612627, 19014879, 9119388, 9537651, 9888461
- MMP14 (matrix metallopeptidase 14): ExTRI, NTNU curated, TRRUST; PMID 15756447, 17475671, 18425363
- MMP2 (matrix metallopeptidase 2): ExTRI, NTNU curated, TRRUST; PMID 10506168, 15317818, 17258390
- MMP7 (matrix metallopeptidase 7): ExTRI, NTNU curated, TRRUST; PMID 11158322, 12851697, 15138601, 8294454
- MMP9 (matrix metallopeptidase 9): ExTRI, NTNU curated; PMID 22610349, 23161884, 8570199
- MUC4 (mucin 4, cell surface associated): ExTRI, GEREDB, NTNU curated, TRRUST; PMID 12855694, 15461591
- MYCN (MYCN proto-oncogene, bHLH transcription factor): ExTRI, NTNU curated; PMID 9285565
- NFYA (nuclear transcription factor Y subunit alpha): ExTRI (sign from the factor's usual mode); PMID 21150337
- NOS3 (nitric oxide synthase 3): ExTRI, NTNU curated; PMID 9614091
- NOTCH1 (notch receptor 1): ExTRI, NTNU curated; PMID 21679465
- NOTCH4 (notch receptor 4): ExTRI, NTNU curated; PMID 21679465
- PLAU (plasminogen activator, urokinase): ExTRI, GEREDB, NTNU curated; PMID 11676474, 1330539, 7760840, 8570190, 8761947, 9295342
- POU5F1 (POU class 5 homeobox 1): ExTRI, NTNU curated, SIGNOR; PMID 24983502
- PPARG (peroxisome proliferator activated receptor gamma): GEREDB; PMID 20519739
- PTGS2 (prostaglandin-endoperoxide synthase 2): ExTRI, GOA, NTNU curated, TRRUST; PMID 11274170, 11901151, 21150337, 24983502
- PTK2 (protein tyrosine kinase 2): ExTRI, NTNU curated; PMID 24260201
- RAD51 (RAD51 recombinase): ExTRI, NTNU curated, TFactS; PMID 16398215
- RGCC (regulator of cell cycle): ExTRI, NTNU curated (sign from the factor's usual mode); PMID 21613609
- RPL32 (ribosomal protein L32): ExTRI, NTNU curated; PMID 1321041
- SCX (scleraxis bHLH transcription factor): GEREDB (sign from the factor's usual mode); PMID 15253939
- SERPINB3 (serpin family B member 3): ExTRI, NTNU curated; PMID 15350549
- SNAI1 (snail family transcriptional repressor 1): ExTRI, NTNU curated; PMID 21404275
- SPP1 (secreted phosphoprotein 1): ExTRI, NTNU curated (sign from the factor's usual mode); PMID 14990565
- SYN2 (synapsin II): ExTRI, GEREDB, NTNU curated, TRRUST (sign from the factor's usual mode); PMID 19842069, 7592648
- TBXT (T-box transcription factor T): GEREDB (sign from the factor's usual mode); PMID 9920775
- TERT (telomerase reverse transcriptase): ExTRI, NTNU curated, TRRUST; PMID 14678994
- TGFB1 (transforming growth factor beta 1): GEREDB; PMID 11469472
- TGFBR2 (transforming growth factor beta receptor 2): ExTRI, GEREDB, NTNU curated, TRRUST; PMID 14976186
- TIMP1 (TIMP metallopeptidase inhibitor 1): ExTRI, NTNU curated; PMID 10051488, 10692475, 1420363
- TIMP2 (TIMP metallopeptidase inhibitor 2): TRRUST (sign from the factor's usual mode); PMID 8810321
- TNF (tumor necrosis factor): TRRUST (sign from the factor's usual mode); PMID 7896795
- TNFRSF1A (TNF receptor superfamily member 1A): GEREDB (sign from the factor's usual mode); PMID 17410536
- TWIST1 (twist family bHLH transcription factor 1): ExTRI, NTNU curated; PMID 19383905
- VEGFA (vascular endothelial growth factor A): ExTRI, HTRI, NTNU curated; PMID 19129951
- VIM (vimentin): ExTRI, NTNU curated, SIGNOR, TRRUST; PMID 8895512, 9769935
- WNT8B (Wnt family member 8B): Pavlidis2021; PMID 26656997
- WT1 (WT1 transcription factor): ExTRI, NTNU curated; PMID 14988020, 21184241
- ZHX1 (zinc fingers and homeoboxes 1): ExTRI, GEREDB, NTNU curated, TFactS; PMID 12527199

Repressed targets (4):
- PLAUR (plasminogen activator, urokinase receptor): ExTRI, NTNU curated, TRRUST; PMID 11234878, 11238946
- ERBB2 (erb-b2 receptor tyrosine kinase 2): ExTRI, GEREDB, NTNU curated, TRRUST; PMID 10655108, 11175365, 11774202, 15235125, 15461591, 16406575, 16632435, 16786139, 17168666, 18409049, 7914192
- FGF10 (fibroblast growth factor 10): ExTRI, NTNU curated; PMID 19410332
- SHH (sonic hedgehog signaling molecule): ExTRI, GEREDB, NTNU curated; PMID 19386269, 20826535
